Organism: Camelpox virus (strain CMS)

Member: Thymidylate kinase, gene TMK (CMP166R), UniProt Q8QQ21, EC 2.7.4.9
  dTMP + ATP = dTDP + ADP [RHEA:13517]

Pathway: dTTP biosynthesis (pyrimidine metabolism) in Camelpox virus (strain CMS).
